Curated chemical-gene interactions, Comparative Toxicogenomics Database
Organism: Mus musculus

Interactions in context:
- the compound binds to and results in increased activity of NR1I2 protein (PMID 33049310)

Effects on cell and tissue processes:
- the compound promotes the reaction [[[1-Methyl-3-isobutylxanthine co-treated with INS1 protein] affects cellular lipid metabolic process] which results in increased abundance of Lipids], in 3T3-L1 Cells (PMID 34323617)

Compound: Melengestrol Acetate (MeSH D008552)
